Regulated entity: MADCAM1
Type: protein
Organism: Homo sapiens
Identifier: Q13477
Protein name: Mucosal addressin cell adhesion molecule 1

Curated causal relations that act on it:
NKX2-3 (Homeobox protein Nkx-2.3) increases the expression of MADCAM1 by transcriptional regulation.
  Evidence (PMID 10790368; Mus musculus): We provide evidence that NKX2.3 can activate MAdCAM-1 transcription directly

BTF3 (Transcription factor BTF3) represses the expression of MADCAM1 by transcriptional regulation (indirect).
  Evidence (PMID 17312387; Homo sapiens, pancreatic cancer cell): In contrast, BTF3 silencing resulted in down-regulation of several cancer-associated genes, including EPHB2, ABL2, HPSE2 and ATM, and up-regulation of KRAG, RRAS2, NFkappa-B, MRVI1, MADCAM1 and others. In conclusion, BTF3 is overexpressed in PDAC, where it acts as a transcriptional regulator rather than a direct modulator of apoptosis.